Compound: Coumatetralyl
KEGG compound C16806

Properties
* Formula: C19H16O3
* Exact mass: 292.1099
* Mol weight: 292.33

Classification
* Pesticides > Pesticides > Rodenticides > Coumarin rodenticides

Cross-references
* CAS: 5836-29-3
* PubChem: 96023330
* ChEBI: 80742
* NIKKAJI: J3.723K
